# Pitavastatin calcium hydrate (JP18)
KEGG drug D10568
Also called: Pitabastatin calcium pentahydrate; Livalo (TN)

## Properties
  Formula: (C25H23FNO4)2. 5H2O. Ca
  Exact mass: 970.3376
  Mol weight: 971.06

## Efficacy
  Antihyperlipidemic, HMG-CoA reductase inhibitor

## Targets
  HMGCR

## Pathways of the targets
  Terpenoid backbone biosynthesis (hsa00900)

## Metabolism
  Enzyme: CYP2C9

## Class
  Hypolipidemic agent
  DG01946  Hypolipidemic agent
  DG01660  HMG-CoA reductase inhibitor
  Metabolizing enzyme substrate
  DG01642  CYP2C9 substrate

## Classification
  Anatomical Therapeutic Chemical (ATC) classification > C CARDIOVASCULAR SYSTEM > C10 LIPID MODIFYING AGENTS > C10A LIPID MODIFYING AGENTS, PLAIN > C10AA HMG CoA reductase inhibitors > C10AA08 Pitavastatin
  USP drug classification > Cardiovascular Agents > Dyslipidemics, HMG CoA Reductase Inhibitors > Pitavastatin
  Therapeutic category of drugs in Japan > 2  Agents affecting individual organs > 21  Cardiovascular agents > 218  Hyperlipidemia agents > 2189  Others
  Drug groups > Hypolipidemic agent > DG01946  Hypolipidemic agent > DG01660  HMG-CoA reductase inhibitor > DG01838  Pitavastatin
  Drug groups > Metabolizing enzyme substrate > DG01642  CYP2C9 substrate > DG01838  Pitavastatin
  Drug classes > Cardiovascular agent > DG01946  Hypolipidemic agent
  Target-based classification of drugs > Enzymes > Oxidoreductases (EC1) > Dehydrogenases > HMGCR
  Drugs listed in the Japanese Pharmacopoeia > Chemicals
  Drug metabolizing enzymes and transporters [br08309.html] > Drug metabolizing enzymes

## Comment
  Therapeutic category: 2189
  ATC code: C10AA08
  Chemical structure group: DG01838
  Product (DG01838): D01862<US> D10568<JP/US> D11092<US>
  Product (mixture): D12438<JP>

## Cross-references
  PubChem: 254741530
